SynGO synapse annotation of Rps16
Organism: Mus musculus
Type: Gene Ontology causal activity model
Rationale: 18/5/2018 Pim rule: NAS_CPLX_1 rationale: Ribosomes are present in the axonal compartment (Fig.1, RL22 used as marker protein using the RiboTag mouse line; electron and fluorescence microscopy) and protein translation is shown to occur in this compartment (PMID:27321671). RS16 is a generally accepted constituent of the ribosome. No functions of RS16 are known independent from the ribosomal complex. Inference to term "ribosome (GO:0005840)" part_of "presynapse (GO:0098793)" is trivial. C_ref CC: SynGO ID #1681 ("presynaptic ribosome") P_inf CC: SynGO ID #3209 P_inf CC additional: - Collins et al.(2006), PMID:16635246, consensus, prep:psd - Distler et al.(2014), PMID:25211037, Table S1, prep:synapse Complex membership: RS16 protein is a fixed member of the 40S ribosomal subunit complex. - Shown in crystal structure (PMID:28138070, see Fig.1, name: us9) - GO annotations to "structural constituent of ribosome (GO:0003735)" (ISO and IEA). Experimental description: "In-depth protein profiling of the postsynaptic density from mouse hippocampus using data-independent acquisition proteomics."
Gene products: Rps16

Annotated activities:
1. activity of Rps16 [author statement without traceable support: PMID 25211037]
   occurs in: ribosome (part of presynapse) [PMID 25211037]